# VAMP724
Organism: Arabidopsis thaliana
Protein name: Vesicle-associated membrane protein 724

Ligands in cell-cell communication lists:
SYP61 (Syntaxin-61): listed by PlantPhoneDB; from STRING; from interactome2.0